# SLC2A4
Type: protein
Organism: Homo sapiens
Identifier: P14672
Protein name: Solute carrier family 2, facilitated glucose transporter member 4

Curated causal relations that act on it:
1. AKT (protein family: AKT1, AKT2, AKT3) up-regulates SLC2A4 (indirect).
  Evidence (PMID 9415393; Homo sapiens; Translocation from intracellular compartment to cell surface in muscle and adipose tissue): Akt is not only capable of stimulating the translocation of glut4 to the cell surface. Endogenous akt is likely to play a significant physiological role in insulin-stimulated glucose uptake in insulin targets such as muscle and adipose tissue
  Evidence (PMID 8940145; Homo sapiens; Translocation from intracellular compartment to cell surface in muscle and adipose tissue): The constitutively active Akt induced glucose uptake into adipocytes in the absence of insulin by stimulating translocation of the insulin-responsive glucose transporter 4 to the plasma membrane.
2. AKT1 (RAC-alpha serine/threonine-protein kinase) up-regulates SLC2A4 (indirect).
  Evidence (PMID 9415393; Homo sapiens; Translocation from intracellular compartment to cell surface in muscle and adipose tissue): Akt is not only capable of stimulating the translocation of glut4 to the cell surface. Endogenous akt is likely to play a significant physiological role in insulin-stimulated glucose uptake in insulin targets such as muscle and adipose tissue
3. EXOC7 (Exocyst complex component 7) up-regulates SLC2A4 (indirect).
  Evidence (PMID 12687004; Homo sapiens): So, the exocyst might have a crucial role in the targeting of the glut4 vesicle to the plasma membrane, perhaps directing the vesicle to the precise site of fusion
4. INS (Insulin) up-regulates the activity of SLC2A4 (indirect).
  Evidence (PMID 9415393; Homo sapiens, muscle): Studies in adipose cells have demonstrated that insulin stimulates its receptor to phosphorylate tyrosine residues in irs-1, leading to activation of phosphatidylinositol 3-kinase, which plays a necessary role in mediating the translocation of the insulin-responsive glucose transporter glut4 to the cell surface.
5. MAPK1 (Mitogen-activated protein kinase 1) up-regulates SLC2A4 (indirect).
  Evidence (PMID 20231899; Homo sapiens): An erk pharmacological inhibitor, pd98059, and the pld inhibitor, 1-btoh, both attenuate (14)c-glucose uptake in muscle cells. Finally, the extracellular stresses caused by glucose deprivation or aminoimidazole carboxamide ribonucleotide (aicar;ampk activator) regulate (14)c-glucose uptake and cell surface glucose transport (glut) 4 through erk stimulation by ampk-mediated pld1 activation.
6. RHOQ (Rho-related GTP-binding protein RhoQ) up-regulates SLC2A4 (indirect).
  Evidence (PMID 12242347; Homo sapiens): Tc10 is activated afte rinsulin stimulation, and its activation is required for insulin-stimulated glucose uptake and glut4 translocation
7. SGK1 (Serine/threonine-protein kinase Sgk1) up-regulates the activity of SLC2A4 by phosphorylation at Ser274 (LERERPLsLLQLLGS).
  Evidence (PMID 17382906; Xenopus laevis, muscle): We evaluated the putative role of sgk1 in the modulation of glut4. Coexpression of the kinase along with glut4 in xenopus oocytes stimulated glucose transport. The enhanced glut4 activity was paralleled by increased transporter abundance in the plasma membrane. Disruption of the sgk1 phosphorylation site on glut4 ((s274a)glut4) abrogated the stimulating effect of sgk1. In summary, sgk1 promotes glucose transporter membrane abundance via glut4 phosphorylation at ser274.
8. MEF2A (Myocyte-specific enhancer factor 2A) increases the expression of SLC2A4 by transcriptional regulation (indirect).
  Evidence (PMID 14630949): Neither GEF nor MEF2A alone significantly activated GLUT4 promoter activity, but increased promoter activity 4- to 5-fold when expressed together.
9. PPARGC1A (Peroxisome proliferator-activated receptor gamma coactivator 1-alpha) increases the expression of SLC2A4 by transcriptional regulation (indirect).
  Evidence (PMID 17609368; Homo sapiens, muscle, skeletal muscle): Pgc-1alpha protein is required for ampk action on glut4 gene expression and mitochondrial function.
10. PRKAA1 (5'-AMP-activated protein kinase catalytic subunit alpha-1) increases the expression of SLC2A4 by transcriptional regulation (indirect).
  Evidence (PMID 17609368; Homo sapiens): Several in vivo studies using aicar to activate ampk chronically determined that mitochondrial enzymes [e.g., cytochrome c, uncoupling protein 3 (ucp-3)] and proteins involved in glucose uptake (glut4)are increased at the transcriptional level in skeletal muscle.
11. TBC1D4 (TBC1 domain family member 4) down-regulates SLC2A4 (indirect).
  Evidence (PMID 12637568; Homo sapiens): These findings strongly indicate that insulin-stimulated phosphorylation of as160 is required for glut4 translocation and that this phosphorylation signals translocation through inactivation of the rab gap function.
12. TP53 (Cellular tumor antigen p53) represses the expression of SLC2A4 by transcriptional regulation.
  Evidence (PMID 27692180; Homo sapiens): P53 regulates basal expression of AIF and SCO2 and facilitates oxidative phosphorylation. The expression of GLUT1, GLUT4, and HK2 is negatively regulated by p53, whereas TIGAR expression is induced by p53. The net result of p53-mediated regulation of these glycolytic enzymes is the suppression of glycolysis. In addition, p53 directly binds and inhibits G6PD activity and downregulates the pentose phosphate pathway.